A KEGG ortholog group

[Pathways]
  Yersinia infection (map05135)

[Functional classification]
  KEGG Orthology (KO) > Brite Hierarchies > Protein families: genetic information processing > Membrane trafficking
  Membrane trafficking > Others > Rho GTPase associated proteins > Rho guanine nucleotide exchange factors (GEFs)

The ortholog described above: A-kinase anchor protein 28
KEGG ortholog K21072
Symbol: ARHGEF28

[Genes in model organisms]
  Homo sapiens (human): ARHGEF28
  Mus musculus (house mouse): Arhgef28
  Rattus norvegicus (rat): Arhgef28
  Danio rerio (zebrafish): arhgef28b, arhgef28a

[Cross-references]
  GO: 0005085

[References]
  Gebbink MF et al. Identification of a novel, putative Rho-specific GDP/GTP exchange factor and a RhoA-binding protein: control of neuronal morphology. J Cell Biol 137:1603-13 (1997) PMID:9199174
